Lipoprotein biosynthesis (signal peptide cleavage) in Pseudomonas fluorescens

Class: Protein modification

Member: Lipoprotein signal peptidase, gene lspA, UniProt P17942, EC 3.4.23.36
  Release of signal peptides from bacterial membrane prolipoproteins. Hydrolyzes -Xaa-Yaa-Zaa-|-(S,diacylglyceryl)Cys-, in which Xaa is hydrophobic (preferably Leu), and Yaa (Ala or Ser) and Zaa (Gly or Ala) have small, neutral side chains.
  Location: Cell inner membrane; Multi-pass membrane protein
  Evidence for the pathway: by sequence model
